Reaction: acetyl-CoA (MNXM1104266) + trichodermol (MNXM163908) = CoA (MNXM727276) + trichodermin (MNXM740970)
Mass and charge balanced.

The same reaction in each source database:
- MetaCyc: trichodermol + acetyl-CoA => trichodermin + coenzyme A
- ModelSEED: Acetyl-CoA + 12,13-epoxy-trichothec-9-en-4beta-ol = CoA + 12,13-epoxytrichothec-9-en-4-ol acetate

Names: trichdermol acetyltransferase
EC numbers: 2.3.1
Source identifiers: MetaCyc RXN-17070, ModelSEED rxn43951
MetaNetX MNXR120634
